DNA methyltransferase 1-associated protein 1
KEGG ortholog K11324
Symbol: DMAP1, SWC4, EAF2

## Pathways
- ATP-dependent chromatin remodeling (map03082)

## Functional classification
- KEGG Orthology (KO) > Brite Hierarchies > Protein families: genetic information processing > Chromosome and associated proteins
- Chromosome and associated proteins > Eukaryotic type > Histone modification proteins > HAT complexes > TIP60 complex
- Chromosome and associated proteins > Eukaryotic type > Histone modification proteins > HAT complexes > NuA4 complex
- Chromosome and associated proteins > Eukaryotic type > Chromatin remodeling factors > SRCAP complex
- Chromosome and associated proteins > Eukaryotic type > Chromatin remodeling factors > SWR1 complex

## Genes in model organisms
- Homo sapiens (human): DMAP1
- Mus musculus (house mouse): Dmap1
- Drosophila melanogaster (fruit fly): DMAP1
- Caenorhabditis elegans (nematode): ekl-4
- Saccharomyces cerevisiae (budding yeast): SWC4
- Arabidopsis thaliana (thale cress): AT2G47210
- Rattus norvegicus (rat): Dmap1, Dmap1-ps5
- Danio rerio (zebrafish): dmap1
- Schizosaccharomyces pombe (fission yeast): swc4
- Oryza sativa japonica (Japanese rice): 4339468

## References
- Doyon Y et al. Structural and functional conservation of the NuA4 histone acetyltransferase complex from yeast to humans. Mol Cell Biol 24:1884-96 (2004) doi:10.1128/MCB.24.5.1884-1896.2004
